Resolution of AP sites via the single-nucleotide replacement pathway
Signed pathway graph from Reactome. Organism: Homo sapiens.
Genes (3): LIG3, POLB, XRCC1

- Deoxynucleoside triphosphate activates or gives rise to (+) LIG3:XRCC1:POL Beta:DNA strand break containing replaced unligated residue; PPi
- LIG3 activates or gives rise to (+) LIG3:XRRC1-bound DNA strand containing the ligated residue
- LIG3:XRCC1:POL Beta complex at site of base repair is a complex of POL Beta-bound DNA strand break containing gap left by excised residue, LIG3:XRRC1 complex
- LIG3:XRCC1:POL Beta complex at site of base repair activates or gives rise to (+) LIG3:XRCC1:POL Beta:DNA strand break containing replaced unligated residue; PPi
- LIG3:XRCC1:POL Beta:DNA strand break containing replaced unligated residue activates or gives rise to (+) LIG3:XRRC1-bound DNA strand containing the ligated residue
- POLB is released or formed from LIG3:XRRC1-bound DNA strand containing the ligated residue
- POLB activates or gives rise to (+) PPi
- LIG3:XRRC1 complex is a complex of LIG3:XRRC1-bound DNA strand containing the ligated residue